Rras (MGI:MGI:98179)
Organism: Mus musculus
Type: Gene Ontology causal activity model

Annotated activities:
- Rras acts causally upstream of or within negative regulation of cell migration [genetic interaction: PMID 14724565]
- Rras has protein-containing complex binding [sequence orthology: PMID 23209302]